Organism: Maricaulis maris (strain MCS10) (Caulobacter maris)

Sub-pathway: 5-phospho-alpha-D-ribose 1-diphosphate from D-ribose 5-phosphate (route I)
Step 1 of 1: Ribose-phosphate pyrophosphokinase, gene prs (Mmar10_0759), UniProt Q0ARN5, EC 2.7.6.1
  D-ribose 5-phosphate + ATP = 5-phospho-alpha-D-ribose 1-diphosphate + AMP + H(+) [RHEA:15609]
  Cofactors: Mg(2+)
  Location: Cytoplasm
  Evidence for the pathway: by sequence model

Pathway: 5-phospho-alpha-D-ribose 1-diphosphate biosynthesis (metabolic intermediate biosynthesis) in Maricaulis maris (strain MCS10) (Caulobacter maris).
